A KEGG ortholog group

## Reactions catalysed
  Malonyl-CoA + Palmitoyl-CoA <=> 3-Oxostearoyl-CoA + CoA + CO2 (R07758)
  Hexadecanoyl-[acp] + Malonyl-[acyl-carrier protein] <=> 3-Oxostearoyl-[acp] + Acyl-carrier protein + CO2 (R07762)
  Malonyl-CoA + Acyl-CoA <=> 3-Oxoacyl-CoA + CoA + CO2 (R09419)
  Very-long-chain acyl-CoA + Malonyl-CoA <=> Very-long-chain 3-oxoacyl-CoA + CO2 + CoA (R10825)

## Pathways
  Fatty acid elongation (map00062)
  Biosynthesis of unsaturated fatty acids (map01040)
  Metabolic pathways (map01100)
  Biosynthesis of secondary metabolites (map01110)
  Fatty acid metabolism (map01212)

## Modules
  Fatty acid elongation in endoplasmic reticulum (M00415)

## Functional classification
  KEGG Orthology (KO) > Brite Hierarchies > Protein families: metabolism > Lipid biosynthesis proteins
  Enzymes > 2. Transferases > 2.3  Acyltransferases > 2.3.1  Transferring groups other than aminoacyl groups > 2.3.1.199  very-long-chain 3-oxoacyl-CoA synthase
  Lipid biosynthesis proteins > Elongase > PUFA

The ortholog described above: elongation of very long chain fatty acids protein 6
KEGG ortholog K10203
Symbol: ELOVL6
EC: 2.3.1.199

## Genes in model organisms
  Homo sapiens (human): ELOVL6
  Mus musculus (house mouse): Elovl6
  Drosophila melanogaster (fruit fly): Baldspot
  Caenorhabditis elegans (nematode): elo-4, elo-3, elo-2, elo-5, elo-6, elo-1, elo-9
  Rattus norvegicus (rat): Elovl6
  Danio rerio (zebrafish): elovl6l, elovl6

## Cross-references
  GO: 0009922

## References
  Moon YA et al. Identification of a mammalian long chain fatty acyl elongase regulated by sterol regulatory element-binding proteins. J Biol Chem 276:45358-66 (2001) doi:10.1074/jbc.M108413200
  Jakobsson A et al. Fatty acid elongases in mammals: their regulation and roles in metabolism. Prog Lipid Res 45:237-49 (2006) doi:10.1016/j.plipres.2006.01.004
